Reaction: cholesteryl (5Z,8Z,11Z,14Z)-eicosatetraenoate + H2O = (5Z,8Z,11Z,14Z)-eicosatetraenoate + H(+) + cholesterol
Mass and charge balanced.

The same reaction in each source database:
- BiGG: H+ + Arachidonic acid + Chsterol c = H2O H2O + Cholesterol-ester-arach
- BiGG: Chsterol c + H+ + Arachidonic acid = H2O H2O + Cholesterol-ester-arach
- MetaCyc: CE(20:4) + H2O => cholesterol + arachidonate + H+
- VMH: Water + Cholesteryl Arachidonate, Cholesterol-Ester (20:4, Delta 5,8,11,14) => h + cholesterol + arachidonate
- VMH: Water + Cholest-5-En-3Beta-Yl (5Z,8Z,11Z,14Z-Eicosatetraenoate) => arachidonate + h + cholesterol
- VMH: Water + Cholest-5-En-3Beta-Yl (5Z,8Z,11Z,14Z-Eicosatetraenoate) => h + cholesterol + arachidonate

Names: EC:3.1.1.13; sterol esterase
EC numbers: 3.1.1.13 (sterol esterase)
Source identifiers: BiGG r1183, BiGG r1184, MetaCyc RXN-23563, VMH XOLEST204CEH, VMH r1183, VMH r1184
MetaNetX MNXR105451
